# Ankrd1 (ankyrin repeat domain 1)

Organism: Mus musculus
Source: TRRUST v2
Content: regulatory links found by sentence-based text mining and checked by hand

Repressed targets (2):
- Nppa (natriuretic peptide type A): PMID 18273862
- Myl2 (myosin, light polypeptide 2, regulatory, cardiac, slow): PMID 9043061
